Biotin biosynthesis in Edwardsiella ictaluri (strain 93-146)

Class: Cofactor biosynthesis

Member: Pimeloyl-[acyl-carrier protein] methyl ester esterase, gene bioH (NT01EI_3652), UniProt C5BGT3, EC 3.1.1.85
  6-carboxyhexanoyl-[ACP] methyl ester + H2O = 6-carboxyhexanoyl-[ACP] + methanol + H(+) [RHEA:42700]
  Location: Cytoplasm
  Evidence for the pathway: by sequence model
